Automatic matches of the figure's words to Homo sapiens gene names (unchecked): PTCRA, PAEP, NDUFAB1

Caption: Printed in red are fourteen of the eighteen carbon sources that permitted highest amounts of biofilm in the Phenotype MicroArray experiment (parent strain, ). Metabolic intermediates that are involved in their degradation are printed in black. D-glucose, maltose, maltotriose, and D-trehalose enter glycolysis through glucose 6-phosphate; D-mannose, D-mannitol, and D-fructose through fructose 6-phosphate. L-asparagine, L-aspartate, and L-alanine have a pathway that leads into glycolysis at the level of pyruvate. Succinic acid, fumaric acid, and malic acid can serve as substrates for the synthesis of hexoses through gluconeogenesis; the enzyme phosphoenolpyruvate carboxykinase converts oxaloacetate back to the glycolytic intermediate phosphoenolpyruvate. Printed in blue are the Pta and AckA enzymes that are involved in the interconversion of acetyl-CoA, acetyl phosphate and acetate. Printed in green is the response regulator RcsB that gets phosphorylated by acetyl phosphate. Biofilm associated cell surface organelles that are affected by RcsB-P are printed in purple.
Paper: Environmental and genetic factors that contribute to Escherichia coli K-12 biofilm formation. Birgit M. Prüß, et al. Arch Microbiol. ;192(9):715-728. PMC2923660, F4
Pathway figure: Environmental and genetic factors that contribute to Escherichia coli K-12 biofilm formation
